A mathematical model


Species
- AKT: symbol s1. Regulator ID:P31749
- CD4: symbol s2. Regulater ID:P01730
- CTRL: symbol s3. Regulater ID:P40313
- TGFBETA: symbol s4. Regulator ID:P01137
- Foxp3: symbol s5. Regulator ID:Q9BZS1
- Ctla4: symbol s6. Regulater ID:P16410
- Gpr83: symbol s7. Regulater ID:Q9NYM4
- Pten: symbol s8. Regulator ID:P60484
- CD8: symbol s9. Regulater ID:CD8
- HSC: symbol s10. Regulater ID:P19526
- CHK1: symbol s11. Regulator ID:O14757
- Foxo: symbol s12. Regulator ID:FOXO
- Foxo3a: symbol s13. Regulater ID:O43524
- PDL1: symbol s14. Regulator ID:Q9NZQ7
- gp120: symbol s15. Regulater ID:Q14624
- Treg: symbol s16. Regulater ID:UAZ02439
- TCR: symbol s17. Regulator ID:P04234
- Itk: symbol s18. Regulator ID:Q08881
- IL2: symbol s19. Regulator ID:P60568
- Th17: symbol s20. Regulater ID:UAZ02468
- IL17A: symbol s21. Regulater ID:Q16552
- HIF1alpha: symbol s22. Regulator ID:Q16665
- CD25: symbol s23. Regulater ID:P01589
- Myc: symbol s24. Regulater ID:P01106
- IQGAP1: symbol s25. Regulator ID:P46940
- MEK2: symbol s26. Regulater ID:P36507
- MEK1: symbol s27. Regulator ID:Q02750
- MAGI1: symbol s28. Regulater ID:Q6P9H4
- ERK: symbol s29. Regulator ID:P29323
- S5B: symbol s30. Regulater ID:UAZ02655
- MEK: symbol s31. Regulator ID:MEK
- CK2: symbol s32. Regulator ID:Q53GL0
- CD4: symbol s33. Regulater ID:UAZ00341
- SP: symbol s34. Regulator ID:Q03403
- CD69: symbol s35. Regulater ID:Q07108
- CK2: symbol s36. Regulator ID:UAZ00325
- CDC37: symbol s37. Regulater ID:Q16543
- Bcl2: symbol s38. Regulator ID:P10415
- CD3: symbol s39. Regulater ID:CD3
- CD5: symbol s40. Regulator ID:P06127
- P38: symbol s41. Regulater ID:p38
- RAS: symbol s42. Regulator ID:PF00071
- NEDD4: symbol s43. Regulator ID:P46934
- P53: symbol s44. Regulator ID:P04637
- PI3K: symbol s45. Regulator ID:P42336
- TBK1: symbol s46. Regulater ID:Q9UHD2
- mTORC1: symbol s47. Regulator ID:Q8N122
- Foxo1: symbol s48. Regulater ID:Q12778
- FOXO3: symbol s49. Regulater ID:UAZ03334
- FASL: symbol s50. Regulator ID:P48023
- FAS: symbol s51. Regulater ID:P25445
- Bcl2l11: symbol s52. Regulator ID:O43521
- PIP3: symbol s53. Regulater ID:HMDB10147
- SHIP: symbol s54. Regulator ID:Q92835
- BAM32: symbol s55. Regulator ID:Q9UN19
- PAK1: symbol s56. Regulater ID:Q13153
- siPAK1: symbol s57. Regulator ID:UAZ03324
- mTOR: symbol s58. Regulator ID:P42345
- PDK1: symbol s59. Regulator ID:Q15118
- PD1: symbol s60. Regulator ID:P18621
- IFNgamma: symbol s61. Regulator ID:P01579
- TIL: symbol s62. Regulator ID:Q15399
- CK2: symbol s63. Regulator ID:CK2
- TCR: symbol s64. Regulator ID:P04235
- PTEN: symbol s65. Regulater ID:P60485
- PTEN: symbol s66. Regulater ID:P60486
- PTEN: symbol s67. Regulater ID:P60487
- MTORC2: symbol s68. Regulator ID:Q6R327
- AKT: symbol s69. Regulater ID:P31750
- TCR: symbol s70. Regulator ID:P01850
- PIP3: symbol s71. Regulater ID:HMDB10148
- MTORC2: symbol s72. Regulator ID:Q6R328
- CD28: symbol s73. Regulator ID:P10747
- MTORC2: symbol s74. Regulater ID:Q6R329
- MTORC2: symbol s75. Regulater ID:Q6R330

Reactions
1. Inhibition: AKT (s1) => CD4 (s2)
2. Inhibition: AKT (s1) => CTRL
3. Activation: TGFBETA => AKT (s1)
4. Activation: Foxp3 => Ctla4
5. Activation: Foxp3 => Gpr83
6. Activation: Pten => CD8
7. Activation: Pten => HSC
8. Activation: CHK1 => AKT (s1)
9. Inhibition: Foxo => Foxo3a
10. Activation: PDL1 => gp120
11. Inhibition: PDL1 => Treg
12. Inhibition: PDL1 => CD8
13. Inhibition: TCR (s17) => CD4 (s2)
14. Inhibition: Itk => CD4 (s2)
15. Inhibition: AKT (s1) => CD4 (s2)
16. Inhibition: AKT (s1) => Itk
17. Activation: Foxp3 => Itk
18. Activation: Itk => CD4 (s2)
19. Activation: IL2 => Itk
20. Activation: TCR (s17) => Itk
21. Activation: Foxp3 => Itk
22. Inhibition: TCR (s17) => Pten
23. Inhibition: Pten => Itk
24. Activation: Itk => Th17
25. Inhibition: CD4 (s2) => IL17A
26. Inhibition: HIF1alpha => IL17A
27. Activation: TCR (s17) => CD25
28. Inhibition: Itk => Myc
29. Inhibition: IQGAP1 => MEK2
30. Inhibition: MEK1 => AKT (s1)
31. Inhibition: AKT (s1) => MEK1
32. Inhibition: MEK1 => AKT (s1)
33. Inhibition: AKT (s1) => MAGI1
34. Activation: ERK => S5B
35. Activation: MEK => Pten
36. Activation: CK2 (s32) => CD4 (s33)
37. Activation: SP => CD69
38. Activation: CK2 (s36) => CDC37
39. Activation: CK2 (s36) => AKT (s1)
40. Activation: CK2 (s32) => CDC37
41. Activation: ERK => CK2 (s32)
42. Activation: Bcl2 => CD3
43. Activation: Bcl2 => CD3
44. Activation: CD5 => CK2 (s32)
45. Activation: CD5 => P38
46. Activation: P38 => CD5
47. Activation: Pten => AKT (s1)
48. Inhibition: RAS => Pten
49. Inhibition: NEDD4 => Pten
50. Inhibition: P53 => Pten
51. Activation: PI3K => AKT (s1)
52. Inhibition: Pten => AKT (s1)
53. Activation: PI3K => Pten
54. Inhibition: PI3K => Pten
55. Activation: AKT (s1) => TBK1
56. Activation: mTORC1 => TBK1
57. Inhibition: TCR (s17) => AKT (s1)
58. Inhibition: TBK1 => AKT (s1)
59. Inhibition: TBK1 => AKT (s1)
60. Inhibition: TBK1 => AKT (s1)
61. Inhibition: AKT (s1) => Foxo1
62. Activation: AKT (s1) => TBK1
63. Inhibition: TBK1 => CD4 (s2)
64. Activation: TBK1 => Foxo1
65. Activation: TBK1 => AKT (s1)
66. Inhibition: AKT (s1) => Foxo1
67. Activation: TBK1 => AKT (s1)
68. Inhibition: TBK1 => AKT (s1)
69. Activation: TBK1 => CD4 (s2)
70. Activation: Foxo3a => FOXO3
71. Inhibition: PI3K => AKT (s1)
72. Activation: FASL => FAS
73. Activation: Bcl2l11 => CD4 (s2)
74. Activation: PI3K => PIP3 (s53)
75. Activation: PI3K => PIP3 (s53)
76. Activation: SHIP => PI3K
77. Inhibition: SHIP => AKT (s1)
78. Inhibition: SHIP => AKT (s1)
79. Activation: BAM32 => PAK1
80. Activation: mTORC1 => PAK1
81. Inhibition: siPAK1 => PAK1
82. Inhibition: SHIP => AKT (s1)
83. Activation: mTOR => AKT (s1)
84. Inhibition: mTOR => PAK1
85. Activation: mTOR => PAK1
86. Inhibition: PI3K => PAK1
87. Activation: ERK => PAK1
88. Activation: Bcl2l11 => PAK1
89. Activation: PDK1 => AKT (s1)
90. Inhibition: Ctla4 => AKT (s1)
91. Inhibition: PD1 => AKT (s1)
92. Activation: IFNgamma => AKT (s1)
93. Inhibition: TIL => AKT (s1)
94. Activation: PI3K => AKT (s1)
95. Inhibition: PI3K => Pten
96. Inhibition: CK2 (s63) => Pten
97. Activation: PI3K => AKT (s1)
98. Activation: PI3K => AKT (s1)
99. Inhibition: AKT (s1) => Foxo3a
100. Activation: TCR (s64) => NEDD4
101. Activation: Foxo1 => Pten
102. Activation: MEK1 => PTEN (s65)
103. Inhibition: CK2 (s32) => PTEN (s66)
104. Inhibition: NEDD4 => PTEN (s67)
105. Activation: PIP3 (s53) => AKT (s1)
106. Activation: MTORC2 (s68) => AKT (s69)
107. Activation: TCR (s70) => MTORC2 (s68)
108. Inhibition: AKT (s1) => MTORC2 (s68)
109. Activation: TCR (s70) => PIP3 (s53)
110. Inhibition: Pten => PIP3 (s71)
111. Activation: TCR (s70) => MEK1
112. Activation: TCR (s70) => CK2 (s32)
113. Activation: MTORC2 (s72) => MTORC2 (s68)
114. Activation: CD28 => MTORC2 (s72)
115. Activation: IL2 => MTORC2 (s74)
116. Activation: CD25 => MTORC2 (s75)
117. Activation: PI3K => PIP3 (s53)

This is interaction_sbml (SBML model, repository HaomiaoLuoLlanio/translator-issue).